Organism: Corynebacterium glutamicum ATCC 13032
Source: Abasy Atlas (part 3 of 3)

- cg2441: strong evidence
- cg2583: strong evidence
- cg2582, hypothetical protein: strong evidence
- cg2587, phosphoglycerate dehydrogenase or related dehydrogenase: strong evidence
- cg2585, hypothetical protein: strong evidence
- cg3343, membrane protein: strong evidence
- secA2 (cg1629), preprotein translocase subunit SecA: strong evidence
- pbpS (cg3313), membrane carboxypeptidase, penicillin-binding protein: strong evidence
- cg3344, hypothetical protein: strong evidence
- cg2745: strong evidence
- cg2747: strong evidence
- cg2746, sugar diacid utilization regulator: strong evidence
- cg2741: strong evidence
- cg2743, fatty acid synthase: strong evidence
- cg3180, hypothetical protein: strong evidence
- cg0528, hypothetical protein: strong evidence
- cg0523, membrane protein required for cytochrome c biosynthesis: strong evidence
- cg3189, phosphoribose diphosphate:decaprenyl-phosphate phosphoribosyltransferase: strong evidence
- cg0520, thiol-disulfide isomerase or thioredoxin: strong evidence
- bioB (cg0095), biotin synthase: strong evidence
- lldR (cg3224), GntR family transcriptional regulator: strong evidence
- bioA (cg2885), adenosylmethionine-8-amino-7-oxononanoate aminotransferase: strong evidence
- bioD (cg2886), dithiobiotin synthetase: strong evidence
- bioQ (cg2309), TetR family regulatory protein: strong evidence
- lexA (cg2114), LexA repressor: strong evidence
- cg2107, superfamily II DNA/RNA helicase: strong evidence
- cg3218: strong evidence
- cg2100, rRNA or tRNA methylase: strong evidence
- cg0927: strong evidence
- cg0926, ABC-type cobalamin/Fe3+-siderophores transport system, permease component: strong evidence
- rlmN (cg2214), ribosomal RNA large subunit methyltransferase N: strong evidence
- infC (cg1563), translation initiation factor IF-3: strong evidence
- infB (cg2176), translation initiation factor IF-2: strong evidence
- infA (cg0651), translation initiation factor IF-1: strong evidence
- xerC (cg2224), site-specific tyrosine recombinase XerC: strong evidence
- cg1865, preprotein translocase subunit SecF: strong evidence
- cg1864: strong evidence
- cg1867, preprotein translocase subunit SecD: strong evidence
- cg0553: strong evidence
- cg1868, preprotein translocase subunit YajC-like protein: strong evidence
- cg0550: strong evidence
- cg2363, hypothetical protein: strong evidence
- cg2362, hypothetical protein: strong evidence
- cg2361, cell division initiation protein-antigen 84-like protein: strong evidence
- cg0551, O-succinylbenzoate synthase: strong evidence
- cg2365, hypothetical protein: strong evidence
- cg2364, pyridoxal-5'-phosphate dependent enzyme: strong evidence
- cg0259, molybdenum cofactor biosynthesis protein: strong evidence
- cg0557, monooxygenase, FAD-binding: strong evidence
- cg2565, hypothetical protein: strong evidence
- cg2564: strong evidence
- cg2566: strong evidence
- cg2562: strong evidence
- cg0555, amino acid permease: strong evidence
- cg1599, hypothetical protein: strong evidence
- cg1598, HAD superfamily sugar phosphatase: strong evidence
- cspA2 (cg0371), cold-shock protein CspA: strong evidence
- cg1591, hypothetical protein: strong evidence
- cg1590, Mg-chelatase subunit: strong evidence
- cg1592, hypothetical protein: strong evidence
- cg1595, universal stress protein UspA-like nucleotide-binding protein: strong evidence
- cg1597: strong evidence
- cg2969: strong evidence
- cg2968, hypothetical protein: strong evidence
- thiX (cg2561), protein potentially involved into thiamin biosynthesis: strong evidence
- cg2960, hypothetical protein: strong evidence
- cg2962, hypothetical protein: strong evidence
- cg2964, inosine 5-monophosphate dehydrogenase: strong evidence
- cg1268, glycosyl transferase: strong evidence
- cg1263: strong evidence
- cg1262, dihydropteroate synthase: strong evidence
- cg1917, hypothetical protein: strong evidence
- cg1916: strong evidence
- cg1267, Beta-fructosidase (levanase/invertase): strong evidence
- cg1266, rRNA guanine-N1-methyltransferase: strong evidence
- cg1265, hypothetical protein: strong evidence
- cg1264, hypothetical protein: strong evidence
- cg1467, TETR-family transcriptional regulator: strong evidence
- cg1466, hypothetical protein: strong evidence
- cg1462, isochorismate synthase: strong evidence
- cg1285, hypothetical protein: strong evidence
- cg1284, type B carboxylesterase: strong evidence
- cg1287: strong evidence
- cg1286: strong evidence
- cg1281, ABC-type multidrug/protein/lipid transport system, ATPase component: strong evidence
- cg1283, shikimate 5-dehydrogenase: strong evidence
- cg1282, hypothetical protein: strong evidence
- pyrR (cg1817), bifunctional pyrimidine regulatory protein PyrR uracil phosphoribosyltransferase: strong evidence
- cg2810: strong evidence
- pyrH (cg2218), uridylate kinase: strong evidence
- pyrG (cg1606), CTP synthetase: strong evidence
- pyrF (cg1812), orotidine 5'-phosphate decarboxylase: strong evidence
- pyrE (cg3071), orotate phosphoribosyltransferase: strong evidence
- pyrD (cg1713), dihydroorotate dehydrogenase 2: strong evidence
- glpX (cg1157), fructose 1,6-bisphosphatase II: strong evidence
- cg1600, rRNA methylase: strong evidence
- cg1603, hypothetical protein: strong evidence
- cg1602, DNA repair protein RECN: strong evidence
- cg1604, hypothetical protein: strong evidence
- cg1607: strong evidence
- cg1387, electron transfer flavoprotein, alpha subunit: strong evidence
- cg2484, hypothetical protein: strong evidence
- cg1138, phosphinothricin acetyltransferase: strong evidence
- cg1137: strong evidence
- cg1136, hypothetical protein: strong evidence
- cg2485, alkaline phosphatase: strong evidence
- cg0254: strong evidence
- cg1131, hypothetical protein: strong evidence
- cg1383, ABC-type molybdenum transport system, ATPase component: strong evidence
- cg0395, hypothetical protein: strong evidence
- cg1735: strong evidence
- cg1041, pyridoxal/pyridoxine/pyridoxamine kinase: strong evidence
- cg1040, ABC transporter ATPase: strong evidence
- cg1731: strong evidence
- cg1046, hypothetical protein: strong evidence
- cg1045, hypothetical protein: strong evidence
- cg1044: strong evidence
- cg1049, 3-hydroxyisobutyryl-CoA hydrolase: strong evidence
- cg1048, HAD family hydrolase: strong evidence
- cg3077: strong evidence
- glyQS (cg2499), glycyl-tRNA synthetase: strong evidence
- cg3429, inner membrane protein translocase component YidC: strong evidence
- birA (cg0814), biotin--protein ligase: strong evidence
- cg3427, chromosome partitioning ATPase: strong evidence
- cg3426, transcriptional regulator involved in chromosome patitioning: strong evidence
- cg3424, N-acetymuramyl-L-alanine amidase: strong evidence
- cg0420, glycosyl transferase: strong evidence
- cg0427, transposase: strong evidence
- cg0424, glycosyltransferase: strong evidence
- folE (cg2983), GTP cyclohydrolase I: strong evidence
- folD (cg0750), bifunctional 5,10-methylene-tetrahydrofolate dehydrogenase/ 5,10-methylene-tetrahydrofolate cyclohydrolase: strong evidence
- cg2530, hypothetical protein: strong evidence
- rpoZ (cg1809), DNA-directed RNA polymerase subunit omega: strong evidence
- rpoC (cg0577), DNA-directed RNA polymerase subunit beta': strong evidence
- rpoB (cg0576), DNA-directed RNA polymerase subunit beta: strong evidence
- rpoA (cg0655), DNA-directed RNA polymerase subunit alpha: strong evidence
- hkm (cg0228), sensor histidine kinase of two-component system, fragment: strong evidence
- wzx (cg0421), translocase involved in export of a cell surface polysaccaride: strong evidence
- cg1159: strong evidence
- cg0081, tautomerase: strong evidence
- cg0082: strong evidence
- cg0083, mononucleotide transporter: strong evidence
- cg0739: strong evidence
- cg0088, citrate transporter: strong evidence
- cg0730, glycosyl transferase: strong evidence
- cg2536, cystathionine beta-lyase: strong evidence
- rpsG (cg0582), 30S ribosomal protein S7: strong evidence
- rpsF (cg3308), 30S ribosomal protein S6: strong evidence
- rpsE (cg0631), 30S ribosomal protein S5: strong evidence
- rpsD (cg0654), 30S ribosomal protein S4: strong evidence
- rpsC (cg0601), 30S ribosomal protein S3: strong evidence
- rpsB (cg2222), 30S ribosomal protein S2: strong evidence
- cg0950, FKBP-type peptidylprolyl isomerase: strong evidence
- cg0951, acetyl-coenzyme A carboxylase carboxyl transferase: strong evidence
- rpsO (cg2167), 30S ribosomal protein S15: strong evidence
- cg3286: strong evidence
- rpsM (cg0652), 30S ribosomal protein S13: strong evidence
- rpsL (cg0581), 30S ribosomal protein S12: strong evidence
- rpsK (cg0653), 30S ribosomal protein S11: strong evidence
- rpsJ (cg0593), 30S ribosomal protein S10: strong evidence
- rpsI (cg0674), 30S ribosomal protein S9: strong evidence
- rpsH (cg0628), 30S ribosomal protein S8: strong evidence
- rpsT (cg2573), 30S ribosomal protein S20: strong evidence
- rpsS (cg0599), 30S ribosomal protein S19: strong evidence
- rpsQ (cg0604), 30S ribosomal protein S17: strong evidence
- rpsP (cg2253), 30S ribosomal protein S16: strong evidence
- deoC (cg0458), deoxyribose-phosphate aldolase: strong evidence
- cg2779, phosphoserine phosphatase: strong evidence
- cg3357, tryptophan-specific permease, 5-methyltryptophan resistance: strong evidence
- cg3356, Na+/H+-dicarboxylate symporter: strong evidence
- cg2773: strong evidence
- cg2774, nicotinate phosphoribosyltransferase: strong evidence
- cg2775, hypothetical protein: strong evidence
- cg2776, ATP-dependent DNA helicase-related protein: strong evidence
- cg2777, hypothetical protein: strong evidence
- cg0888, NTP pyrophosphohydrolase: strong evidence
- cg3192: strong evidence
- cg3191: strong evidence
- cg0559, octaprenyl-diphosphate synthase: strong evidence
- cg3197, hypothetical protein: strong evidence
- cg3196, UDP-galactopyranose mutase: strong evidence
- cg3194: strong evidence
- cg0552, 2-succinyl-5-enolpyruvyl-6-hydroxy-3- cyclohexene-1-carboxylate synthase: strong evidence
- cg0881, ATP-dependent RNA helicase: strong evidence
- cg0882, hypothetical protein: strong evidence
- cg0883: strong evidence
- cg0884, hypothetical protein: strong evidence
- cg0885, helicase, UVRD/REP family: strong evidence
- cg0886: strong evidence
- cg0887: strong evidence
- phoS (cg2887), two component sensor kinase: strong evidence
- phoR (cg2888), two component response regulator: strong evidence
- cg0517, protoporphyrinogen oxidase: strong evidence
- dxs (cg2083), 1-deoxy-D-xylulose-5-phosphate synthase: strong evidence
- cg2098, hypothetical protein: strong evidence
- cg2480: strong evidence
- cg2487, hypothetical protein: strong evidence
- thiM (cg1655), hydroxyethylthiazole kinase: strong evidence
- thiL (cg1495), thiamine monophosphate kinase: strong evidence
- thiC (cg1476), thiamine biosynthesis protein ThiC: strong evidence
- cg2535, hypothetical protein: strong evidence
- cg2488, hypothetical protein: strong evidence
- cg2489, DNA primase: strong evidence
- thiG (cg2239), thiazole synthase: strong evidence
- clpC (cg2963), ATP-dependent protease: strong evidence
- trxB (cg3422), thioredoxin reductase: strong evidence
- cg0191: strong evidence
- cg2177, nucleic-acid-binding protein implicated in transcription termination: strong evidence
- cg2178, transcription elongation factor NusA: strong evidence
- cg0194, hypothetical protein: strong evidence
- cg0195, membrane protein: strong evidence
- cg1859, hypothetical protein: strong evidence
- narI (cg1341), respiratory nitrate reductase 2 gamma chain: strong evidence
- narH (cg1343), respiratory nitrate reductase oxidoreduct: strong evidence
- cg1856, Zn-dependent hydrolase: strong evidence
- cg1857, peptidyl-prolyl cis-trans isomerase: strong evidence
- cg1852, L-serine dehydratase: strong evidence
- cg0512, delta-aminolevulinic acid dehydratase: strong evidence
- cg2215: strong evidence
- benR (cg2461), LuxR family transcriptional regulator: strong evidence
- cg2398, 1-acyl-sn-glycerol-3-phosphate acetyltransferase: strong evidence
- cg1312, hypothetical protein: strong evidence
- cg2397: strong evidence
- cg2395, or membrane protein: strong evidence
- cg2392, hypothetical protein: strong evidence
- cg2393: strong evidence
- cg1261, lysine decarboxylase: strong evidence
- cg2550, ABC-type dipeptide/oligopeptide/nickel transport system, permease component: strong evidence
- cg2551, ABC-type dipeptide/oligopeptide/nickel transport system, permease component: strong evidence
- cg2552, ABC transporter ATPase: strong evidence
- cg2553, 2'-5' RNA ligase: strong evidence
- cg2554, ribokinase: strong evidence
- cg2006, hypothetical protein: strong evidence
- irp1 (cg0771), DTXR/IRON regulated lipoprotein precursor, secrete: strong evidence
- cg2004: strong evidence
- cg1853, glycerol-3-phosphate dehydrogenase: strong evidence
- cg0513, hypothetical protein: strong evidence
- cg2955, A/G-specific adenine glycosylase: strong evidence
- cg2956, hypothetical protein: strong evidence
- cg2957: strong evidence
- cg2950, DNA repair protein RadA: strong evidence
- cg2952, hypothetical protein: strong evidence
- cg2953, benzaldehyde dehydrogenase: strong evidence
- ahcY (cg0860), S-adenosyl-L-homocysteine hydrolase: strong evidence
- cg2399, glucokinase, transcriptional regulator: strong evidence
- cg1925: strong evidence
- cg1095: strong evidence
- cg1458, 2-hydroxyhepta-2,4-diene-1,7-dioate isomerase: strong evidence
- cg1459: strong evidence
- cg1764, component of an uncharacterized iron-regulated ABC-type transporter: strong evidence
- farR (cg3202), GntR family transcriptional regulator: strong evidence
- cg1454, aliphatic sulfonate ABC transporter periplasmic solute-binding protein: strong evidence
- cg1456, signal transduction protein: strong evidence
- cg1457, DNA polymerase III, epsilon subunit: strong evidence
- groL2 (cg3011), molecular chaperone GroEL: strong evidence
- groL1 (cg0693), molecular chaperone GroEL: strong evidence
- ruvA (cg1870), Holliday junction DNA helicase RuvA: strong evidence
- ruvC (cg1871), Holliday junction resolvase: strong evidence
- ruvB (cg1869), Holliday junction DNA helicase RuvB: strong evidence
- cg1635, hypothetical protein: strong evidence
- cg1632, hypothetical protein: strong evidence
- cg1633, transcriptional regulator: strong evidence
- tsf (cg2221), elongation factor Ts: strong evidence
- pheT (cg1575), phenylalanyl-tRNA synthetase subunit beta: strong evidence
- cg1143: strong evidence
- cg1147, hypothetical protein: strong evidence
- cg1144: strong evidence
- cg2558: strong evidence
- cg0997, two component sensor kinase: strong evidence
- nadK (cg1601), inorganic polyphosphate/ATP-NAD kinase: strong evidence
- cg2005, hypothetical protein: strong evidence
- nadA (cg1216), quinolinate synthetase: strong evidence
- grpE (cg3099), heat shock protein GrpE: strong evidence
- nadD (cg2584), nicotinic acid mononucleotide adenylyltransferase: strong evidence
- cg1700, phosphatase/phosphohexomutase: strong evidence
- cg1701, homocysteine methyltransferase: strong evidence
- cg1702, hypothetical protein: strong evidence
- cg1704: strong evidence
- cg1708, hypothetical protein: strong evidence
- cg3240: strong evidence
- rplX (cg0609), 50S ribosomal protein L24: strong evidence
- rplY (cg1072), 50S ribosomal protein L25: strong evidence
- rplV (cg0600), 50S ribosomal protein L22: strong evidence
- rplW (cg0597), 50S ribosomal protein L23: strong evidence
- rplT (cg1565), 50S ribosomal protein L20: strong evidence
- rplU (cg2595), 50S ribosomal protein L21: strong evidence
- rplR (cg0630), 50S ribosomal protein L18: strong evidence
- rplS (cg2235), 50S ribosomal protein L19: strong evidence
- rplP (cg0602), 50S ribosomal protein L16: strong evidence
- rplQ (cg0656), 50S ribosomal protein L17: strong evidence
- rplN (cg0608), 50S ribosomal protein L14: strong evidence
- rplO (cg0634), 50S ribosomal protein L15: strong evidence
- rplL (cg0573), 50S ribosomal protein L7/L12: strong evidence
- cg3347, hypothetical protein: strong evidence
- rplJ (cg0572), 50S ribosomal protein L10: strong evidence
- rplK (cg0563), 50S ribosomal protein L11: strong evidence
- rplF (cg0629), 50S ribosomal protein L6: strong evidence
- rplD (cg0596), 50S ribosomal protein L4: strong evidence
- rplE (cg0610), 50S ribosomal protein L5: strong evidence
- rplB (cg0598), 50S ribosomal protein L2: strong evidence
- rplC (cg0594), 50S ribosomal protein L3: strong evidence
- rplA (cg0564), 50S ribosomal protein L1: strong evidence
- metQ (cg0737), ABC-type transport system, lipoprotein component: strong evidence
- metX (cg0754), homoserine O-acetyltransferase: strong evidence
- metY (cg0755), O-acetylhomoserine aminocarboxypropyltransferase: strong evidence
- metB (cg2687), cystathionine gamma-synthase: strong evidence
- cpdA (cg2761), beta-lactamase superfamily hydrolase: strong evidence
- metG (cg1017), methionyl-tRNA synthetase: strong evidence
- metE (cg1290), 5-methyltetrahydropteroyltriglutamate-- homocysteine S-methyltransferase: strong evidence
- metK (cg1806), S-adenosylmethionine synthetase: strong evidence
- metN (cg0736), ABC-type transporter ATPase component: strong evidence
- cg2896, endoglucanase: strong evidence
- cg0431, hypothetical protein: strong evidence
- cg0432, lipopolysaccharide modification acyltransferase: strong evidence
- cg0435, UDP-glucose 6-dehydrogenase: strong evidence
- cg0436: strong evidence
- cg0439, acetyl transferase: strong evidence
- cg0438, glycosyltransferase: strong evidence
- cg3009: strong evidence
- mag (cg0151), 3-methyladenine DNA glycosylase: strong evidence
- pgk (cg1790), phosphoglycerate kinase: strong evidence
- pgi (cg1780), glucose-6-phosphate isomerase: strong evidence
- atpE (cg1363), ATP synthase F0F1 subunit C: strong evidence
- prmC (cg1356), rRNA or tRNA methylase: strong evidence
- cg3348: strong evidence
- cg0241, hypothetical protein: strong evidence
- ahpD (cg2674), alkylhydroperoxidase: strong evidence
- cg0728, deoxyribodipyrimidine photolyase: strong evidence
- cg0096, hypothetical protein: strong evidence
- cg0727: strong evidence
- cg0092, hypothetical protein: strong evidence
- cg0723, geranylgeranyl-pyrophosphate sythase: strong evidence
- cg0945, 23S ribosomal RNA methyltransferase: strong evidence
- cg0944: strong evidence
- cg0947, hypothetical protein: strong evidence
- cg0941, hypothetical protein: strong evidence
- cg0940, glutamine cyclotransferase precursor: strong evidence
- cg0948, phosphoserine aminotransferase: strong evidence
- cg2767, hypothetical protein: strong evidence
- cg2766, MarR family transcriptional regulator: strong evidence
- cg2765: strong evidence
- cg0895, hypothetical protein: strong evidence
- cg3368, ABC-transporter permease: strong evidence
- cg3369, hypothetical protein: strong evidence
- cg3366, hypothetical protein: strong evidence
- cg3367: strong evidence
- cg0549: strong evidence
- cg0548, naphthoate synthase: strong evidence
- cg3168, SAM-dependent methyltransferase: strong evidence
- cg3166: strong evidence
- cg3167: strong evidence
- dnaK (cg3100), molecular chaperone DnaK: strong evidence
- cg3165, hypothetical protein: strong evidence
- cg0545, inorganic phosphate transporter: strong evidence
- cg3160, hypothetical protein: strong evidence
- cg3386, maleylacetate reductase: strong evidence
- cg3384, TetR family regulatory protein: strong evidence
- cg3382: strong evidence
- cg3380, short chain dehydrogenase: strong evidence
- cg3381, hypothetical protein: strong evidence
- cg0889, ATP-dependent DNA helicase RecQ: strong evidence
- cg3389, dehydrogenase: strong evidence
- cg2491, hypothetical protein: strong evidence
- cg2490: strong evidence
- cg2495: strong evidence
- cg2496: strong evidence
- cg2498: strong evidence
- sdhC (cg0445), succinate dehydrogenase Cd: strong evidence
- cg2165: strong evidence
- trpB (cg3363), tryptophan synthase subunit beta: strong evidence
- trpC (cg3362), bifunctional indole-3-glycerol phosphate synthase/phosphoribosylanthranilate isomerase: strong evidence
- trpA (cg3364), tryptophan synthase subunit alpha: strong evidence
- trpG (cg3360), anthranilate synthase component II: strong evidence
- trpD (cg3361), anthranilate phosphoribosyltransferase: strong evidence
- trpE (cg3359), anthranilate synthase component I: strong evidence
- RegX3 (cg0484), two component response regulator: strong evidence
- trpS (cg0779), tryptophanyl-tRNA synthetase: strong evidence
- pyk (cg2291), pyruvate kinase: strong evidence
- cg1843, SNF2 family DNA/RNA helicase: strong evidence
- cg1842: strong evidence
- cg1840: strong evidence
- cg1847, hypothetical protein: strong evidence
- cg1846, TetR family regulatory protein: strong evidence
- cg1845, hypothetical protein: strong evidence
- cg2389, hypothetical protein: strong evidence
- cg2388, serine/threonine protein kinase: strong evidence
- cg2384, geranylgeranyl pyrophosphate synthase: strong evidence
- cg2386, hypothetical protein: strong evidence
- cg2381, hypothetical protein: strong evidence
- cg2380, hypothetical protein: strong evidence
- thtR (cg0803), thiosulfate sulfurtransferase: strong evidence
- cg2382: strong evidence
- cg3016, hypothetical protein: strong evidence
- cg3017, hypothetical protein: strong evidence
- cg3014, hypothetical protein: strong evidence
- cg3015: strong evidence
- cg3012, hypothetical protein: strong evidence
- cg3013, hypothetical protein: strong evidence
- cg2549, ABC-type dipeptide/oligopeptide/nickel transport system, component: strong evidence
- cg2546, hypothetical protein: strong evidence
- cg2542, permease: strong evidence
- cg3018: strong evidence
- cg2943, hypothetical protein: strong evidence
- cg2946, CarD-like transcriptional regulator: strong evidence
- cg2949, hypothetical protein: strong evidence
- cmt4 (cg2394), corynomycolyl transferase: strong evidence
- asgR: strong evidence
- cg3339, FAD-dependent pyridine nucleotide-disulphideoxidoreductase: strong evidence
- cg1931, hypothetical protein: strong evidence
- cg1930: strong evidence
- cg1939: strong evidence
- cg1447: strong evidence
- cg1444, hypothetical protein: strong evidence
- cg1449: strong evidence
- cg1448, hypothetical protein: strong evidence
- thyX (cg2162), FAD-dependent thymidylate synthase: weak evidence
- prpB1 (cg0797), methylisocitric acid lyase: strong evidence
- cmt2 (cg3186), trehalose corynomycolyl transferase: strong evidence
- prpB2 (cg0760), methylisocitric acid lyase: strong evidence
- cmt3 (cg1052), corynomycolyl transferase: strong evidence
- cg2839, hypothetical protein: strong evidence
- cg2838: strong evidence
- cg2835, acetyltransferase: strong evidence
- cg2834, Serine O-acetyltransferase: strong evidence
- cg2833, O-acetylserine (Thiol)-lyase: strong evidence
- cg2830, hypothetical protein: strong evidence
- cg1620, SAM-dependent methyltransferase: strong evidence
- cg1624, NhaP-type Na+/H+ and K+/H+ antiporter: strong evidence
- cg1628: strong evidence
- cg0411, hypothetical protein: strong evidence
- aroP (cg1257), aromatic amino acid transporter: strong evidence
- aroQ (cg0503), 3-dehydroquinate dehydratase: strong evidence
- cg1151, monooxygenase: strong evidence
- cg1150, hypothetical protein: strong evidence
- cg1153, monoxygenase: strong evidence
- cg1152, monoxygenase: strong evidence
- tsaD (cg0687), DNA-binding/iron metalloprotein/AP endonuclease: strong evidence
- cg1156, alkanesulfonate monooxygenase: strong evidence
- aroA (cg0873), 3-phosphoshikimate 1-carboxyvinyltransferase: strong evidence
- aroC (cg1829), chorismate synthase: strong evidence
- cg0415, low molecular weight phosphotyrosine protein phosp: strong evidence
- aroG (cg1129), phospho-2-dehydro-3-deoxyheptonate aldolase: strong evidence
- cg0142, phosphohistidine phosphatase: strong evidence
- cg1718, phospholipid-binding protein: strong evidence
- cg1717: strong evidence
- cg1716, transposase: strong evidence
- cg1715, hypothetical protein: strong evidence
- cg1712, hypothetical protein: strong evidence
- cg1711: strong evidence
- cg2692, thioesterase: strong evidence
- OasR (cg1211), MarR family transcriptional regulator: strong evidence
- ramA (cg2831), LuxR family transcriptional regulator: strong evidence
- ramB (cg0444), MerR family transcriptional regulator: strong evidence
- cg2690, chromate transporter: strong evidence
- cg3127, hypothetical protein: strong evidence
- cg0399, hypothetical protein: strong evidence
- rpi (cg2658), ribose-5-phosphate isomerase B: strong evidence
- rph (cg2753), ribonuclease PH: strong evidence
- cg0396, glycosyl transferase: strong evidence
- cg0397, 5'-nucleotidase: strong evidence
- cg0390, major facilitator superfamily permease: strong evidence
- cg0391, dTDP-glucose 4,6-dehydratase: strong evidence
- cg0409, metallopeptidase: strong evidence
- cg0404, nitroreductase: strong evidence
- cg0405, cobalamin/Fe3+-siderophores transport system, component: strong evidence
- cg0154: strong evidence
- cg0155, acetyltransferase: strong evidence
- cg0152, hypothetical protein: strong evidence
- cg0153, esterase: strong evidence
- cg0402, dTDP-4-dehydrorhamnose 3,5-epimerase, dTDP-dehydrorhamnose reductase: strong evidence
- cg0403, dTDP-glucose 4,6-dehydratase: strong evidence
- cg0378, phage-associated protein: strong evidence
- cg3330, hypothetical protein: strong evidence
- rpmI (cg1564), 50S ribosomal protein L35: strong evidence
- rpmH (cg3432), 50S ribosomal protein L34: strong evidence
- rpmJ (cg2791), 50S ribosomal protein L36: strong evidence
- rpmC (cg0603), 50S ribosomal protein L29: strong evidence
- rpmB (cg0991), 50S ribosomal protein L28: strong evidence
- rpmD (cg0632), 50S ribosomal protein L30: strong evidence
- lgt (cg2292), prolipoprotein diacylglyceryl transferase: strong evidence
- rpmF (cg0995), 50S ribosomal protein L32: strong evidence
- cg0710, hypothetical protein: strong evidence
- cg0711, membrane protein: strong evidence
- cg0713: strong evidence
- cg0714, hypothetical protein: strong evidence
- cg0715: strong evidence
- cg0716, hypothetical protein: strong evidence
- acyP (cg2266), acylphosphatase: strong evidence
- cg0970, hypothetical protein: strong evidence
- cg0971, membrane protein: strong evidence
- cg0975: strong evidence
- cg0976, ATP-dependent helicase PcrA: strong evidence
- cg0979, ParR family transcriptional regulator: strong evidence
- fabG (cg0825), 3-ketoacyl-ACP reductase: strong evidence
- cg2716, hydroxypyruvate isomerase: strong evidence
- cg2717, Short-chain dehydrogenase: strong evidence
- cg2715, hypothetical protein: strong evidence
- cg1848, coenzyme F420-dependent N5,N10-methylene tetrahydromethanopterin reductase or related flavin-dependent: strong evidence
- cg0575, hypothetical protein: strong evidence
- ripA (cg1120), AraC family transcriptional regulator: strong evidence
- cg0570, hypothetical protein: strong evidence
- cg3373: strong evidence
- cg3372, hypothetical protein: strong evidence
- cg3371: strong evidence
- cg3370: strong evidence
- cg0578, hypothetical protein: strong evidence
- cg0579, transcriptional regulator: strong evidence
- cg3375, hypothetical protein: strong evidence
- cg3374: strong evidence
- cg0376, DNA polymerase III subunit delta': strong evidence
- cg0374, hypothetical protein: strong evidence
- cg0375, adenylate cyclase: strong evidence
- cg3179, acyl-CoA synthetase: strong evidence
- cg3178, polyketide synthase: strong evidence
- cg0370: strong evidence
- cg3175, hypothetical protein: strong evidence
- cg3174, MMPL family efflux transporter: strong evidence
- cg3177, propionyl-CoA carboxylase subunit beta: strong evidence
- cg3176, hypothetical protein: strong evidence
- cg3173: strong evidence
- cg3395, proline/ectoine carrier: strong evidence
- cg3397, hypothetical protein: strong evidence
- ackA (cg3047), acetate kinase: strong evidence
- cg3390, hypothetical protein: strong evidence
- ung (cg1496), uracil-DNA glycosylase: strong evidence
- cg3398: strong evidence
- cg2159, hypothetical protein: strong evidence
- cg2154, CDP-diacylglycerol--glycerol-3-phosphate 3-phosphatidyltransferase: strong evidence
- cg2155, hypothetical protein: strong evidence
- cg2156: strong evidence
- cg2157, tellurium resistance membrane protein: strong evidence
- cg2151, phage shock protein A: strong evidence
- cg2621, hypothetical protein: strong evidence
- cg2265, chromosome segregation ATPase: strong evidence
- oppA (cg2181), ABC-type peptide transport system, component: strong evidence
- hmuV (cg0469), cobalamin/Fe3+-siderophores transport system, ATPase component: strong evidence
- mfs (cg3311), major facilitator superfamily permease: strong evidence
- cg0662, FAD/FMN-containing dehydrogenase: strong evidence
- gmk (cg1810), guanylate kinase: strong evidence
- gluQ (cg0289), glutamyl-Q tRNA(Asp) synthetase: strong evidence
- cg2028, hypothetical protein: strong evidence
- cg3004, succinic semialdehyde dehydrogenase: strong evidence
- cg3007, hypothetical protein: strong evidence
- cg2539, ectoine/proline/glycine betaine carrier EctP: strong evidence
- cg2849: strong evidence
- cg3000, rhodanese-related sulfurtransferase: strong evidence
- cg3003, non-ribosomal peptide synthetase: strong evidence
- sufU (cg1760), NifU homologs involved in Fe-S cluster formation: strong evidence
- gluD (cg2139), glutamate permease: strong evidence
- gluB (cg2137), glutamate binding protein: strong evidence
- cg2025: strong evidence
- cg2026, hypothetical protein: strong evidence
- rpmE2 (cg0994), 50S ribosomal protein L31: strong evidence
- sutR (cg0993), regulatory protein, arsR fam: strong evidence
- cg1942: strong evidence
- cg1943, hypothetical protein: strong evidence
- cg1946, hypothetical protein: strong evidence
- cg1947, hypothetical protein: strong evidence
- cg1944: strong evidence
- cg0467, cobalamin/Fe3+-siderophores transport system, component: strong evidence
- cg1949, hypothetical protein: strong evidence
- cg1433: strong evidence
- cg1436, acetolactate synthase 3 regulatory subunit: strong evidence
- cg1434, small-conductance mechanosensitive channel: strong evidence
- pfkB (cg2119), 1-phosphofructokinase: strong evidence
- cg2447, glutamine synthetase 2: strong evidence
- cg2444, hypothetical protein: strong evidence
- prpC2 (cg0762), citrate synthase: strong evidence
- cg2443, major facilitator superfamily permease: strong evidence
- cg2440, major facilitator superfamily permease: strong evidence
- prpC1 (cg0798), citrate synthase: strong evidence
- hrrA (cg3247), two component response regulator: strong evidence
- pfkA (cg1409), 6-phosphofructokinase: strong evidence
- clpB (cg3079), ATP-dependent protease: strong evidence
- cg2848, hypothetical protein: strong evidence
- lppS (cg2720), ErfK/YbiS/YcfS/YnhG family lipoprotein: strong evidence
- nadE (cg2792), NAD synthetase: strong evidence
- cg2842, phosphate uptake regulator: strong evidence
- cg2840, butyryl-COA:acetate coenzyme A transferase: strong evidence
- cg2841, hypothetical protein: strong evidence
- cg2846, ABC-type phosphate transport system, component: strong evidence
- cg4016: strong evidence
- cg2844, ABC-type phosphate transport system, permease component: strong evidence
- cg2845, ABC-type phosphate transport system, permease component: strong evidence
- murI (cg2762), glutamate racemase: strong evidence
- cg1388, pyridoxal-phosphate-dependent aminotransferase/cysteine desulfinase: strong evidence
- murA (cg0422), UDP-N-acetylglucosamine 1-carboxyvinyltransferase: strong evidence
- cg1386, electron transfer flavoprotein, beta subunit: strong evidence
- murC (cg2368), UDP-N-acetylmuramate--L-alanine ligase: strong evidence
- murE (cg2374), UDP-N-acetylmuramoylalanyl-D-glutamate--2, 6-diaminopimelate ligase: strong evidence
- murG (cg2369), undecaprenyldiphospho-muramoylpentapeptide beta-N- acetylglucosaminyltransferase: strong evidence
- cg1893, acetyltransferase: strong evidence
- cg1894: strong evidence
- cg1546, ribokinase: strong evidence
- cg1545, major facilitator superfamily permease: strong evidence
- cg1543, inosine-uridine preferring nucleoside hydrolase: strong evidence
- lysC (cg0306), aspartate kinase: strong evidence
- cg1362, ATP synthase F0F1 subunit A: strong evidence
- cg1360: strong evidence
- dcd (cg3155), deoxycytidine triphosphate deaminase: strong evidence
- amtR (cg0986), transcription regulator AmtR: strong evidence
- lysG (cg1425), chromosome replication initiation inhibitor protein: strong evidence
- ndk (cg2603), nucleoside diphosphate kinase: strong evidence
- cg1098, TetR family regulatory protein: strong evidence
- cg1099, transcription-repair coupling factor: strong evidence
- cg1768, ABC-type multidrug transport system, permease component: strong evidence
- cg1769, cytochrome oxidase assembly protein: strong evidence
- rpmG (cg0990), 50S ribosomal protein L33: strong evidence
- cg1090, gamma-glutamyltranspeptidase precursor: strong evidence
- cg1091, hypothetical protein: strong evidence
- cg1092: strong evidence
- cg1767, ABC-type multidrug transport system, ATPase component: strong evidence
- cg1096, hypothetical protein: strong evidence
- mraZ (cg2378), cell division protein MraZ: strong evidence
- mraY (cg2372), phospho-N-acetylmuramoyl-pentapeptide- transferase: strong evidence
- cg1165, gamma-aminobutyrate permease or related permease: strong evidence
- cg1166: strong evidence
- cg1162, exodeoxyribonuclease VII small subunit: strong evidence
- mcbR (cg3253), TetR-type transcriptional regulator of sulfur metabolism: strong evidence
- cg1169: strong evidence
- arnR (cg1340), hypothetical protein: strong evidence
- cg0389: strong evidence
- cg0388: strong evidence
- cg0382, adenylate kinase: strong evidence
- cg0380: strong evidence
- cg0387, zinc-type alcohol dehydrogenase: strong evidence
- cg0384, ribosomal large subunit pseudouridine synthase C: strong evidence
- cg0419, glycosyltransferase: strong evidence
- cg0418, aminotransferase: strong evidence
- cg0144, ribitol transporter: strong evidence
- cg0147, xylulose kinase: strong evidence
- cg0410: strong evidence
- cg0417, dTDP-glucose 4,6-dehydratase transmembrane protein: strong evidence
- cg0416, hypothetical protein: strong evidence
- cg0143, mannitol 2-dehydrogenase: strong evidence
- cg0414, cell surface polysaccharide biosynthesis / chain length determinant protein: strong evidence
- rplM (cg0673), 50S ribosomal protein L13: strong evidence
- csoR (cg0463), hypothetical protein: strong evidence
- cg1884: strong evidence
- pth1 (cg1071), peptidyl-tRNA hydrolase: strong evidence
- pth2 (cg1067), peptidyl-tRNA hydrolase: strong evidence
- cg0707, two component sensor kinase: strong evidence
- cg0706: strong evidence
- cg0704, hypothetical protein: strong evidence
- cg0702, LysR family transcriptional regulator: strong evidence
- cg0700, inosine 5-monophosphate dehydrogenase: strong evidence
- arnA1: strong evidence
- cg0969, endonuclease VIII: strong evidence
- cg0968, ATP-dependent helicase: strong evidence
- cg0967, 3'-phosphoadenosine 5'-phosphosulfate 3'-phosphatase: strong evidence
- cg0965, dihydrofolate reductase: strong evidence
- cg0963, hypothetical protein: strong evidence
- cg0962, hypothetical protein: strong evidence
- cg0960, hypothetical protein: strong evidence
- cg2701: strong evidence
- cg2700, alkaline phosphatase: strong evidence
- cg2703, sugar permease: strong evidence
- cg2705, maltose-binding protein precursor: strong evidence
- cg2704, ABC-type sugar transport system, permease component: strong evidence
- cg2708, ABC-type sugar transport system, ATPase component: strong evidence
- cg3142, hypothetical protein: strong evidence
- cg0562, transcription antitermination protein NusG: strong evidence
- cg0561, preprotein translocase subunit SecE: strong evidence
- cg3143, hypothetical protein: strong evidence
- bca (cg2954), carbonic anhydrase: strong evidence
- cg3149: strong evidence
- cg0360: strong evidence
- cg3140, DNA-3-methyladenine glycosylase I protein: strong evidence
- pdxR (cg0897), pyridoxine biosynthesis transcriptional regulator, aminotransferase: strong evidence
- pdxS (cg0898), pyridoxal biosynthesis lyase PdxS: strong evidence
- pdxT (cg0899), glutamine amidotransferase subunit PdxT: strong evidence
- cg3146: strong evidence
- cg3147, beta-glucosidase: strong evidence

Regulon: sigA regulon
Regulator gene: cg2092
